Pathway: N-acetylneuraminate degradation
Organism: Salmonella schwarzengrund (strain CVM19633)

Class: Amino-sugar metabolism

Sub-pathway: D-fructose 6-phosphate from N-acetylneuraminate
Step 1 of 5: N-acetylneuraminate lyase, gene nanA (SeSA_A3532), UniProt B4TWJ0, EC 4.1.3.3
  aceneuramate = aldehydo-N-acetyl-D-mannosamine + pyruvate [RHEA:23296]
  Location: Cytoplasm
  Evidence for the pathway: by sequence model
Step 2 of 5: N-acetylmannosamine kinase, gene nanK (SeSA_A3529), UniProt B4TWI7, EC 2.7.1.60
  an N-acyl-D-mannosamine + ATP = an N-acyl-D-mannosamine 6-phosphate + ADP + H(+) [RHEA:23832]
  Function: Catalyzes the phosphorylation of N-acetylmannosamine (ManNAc) to ManNAc-6-P.
  Evidence for the pathway: by sequence model
Step 5 of 5: Glucosamine-6-phosphate deaminase, gene nagB (SeSA_A0839), UniProt B4TPZ8, EC 3.5.99.6
  alpha-D-glucosamine 6-phosphate + H2O = beta-D-fructose 6-phosphate + NH4(+) [RHEA:12172]
  Regulation: Allosterically activated by N-acetylglucosamine 6-phosphate (GlcNAc6P).
  Evidence for the pathway: by sequence model
